Curated chemical-gene interactions, Comparative Toxicogenomics Database
Organism: Homo sapiens

Interactions in context:
- the compound inhibits the reaction [[6-fluorotestosterone co-treated with Norgestrel] binds to and results in increased activity of AR protein] (PMID 33049310)
- the compound binds to and results in increased activity of ESR1 protein (PMID 33049310)
- the compound binds to and results in increased activity of ESR2 protein (PMID 33049310)
- the compound binds to and results in increased activity of NR1I2 protein (PMID 33049310)
- the compound binds to and results in increased activity of PPARG protein (PMID 33049310)
- the compound binds to and results in increased activity of THRA protein (PMID 33049310)
- the compound binds to and results in increased activity of THRB protein (PMID 33049310)

Compound: 2-chloro-4-phenylphenol (MeSH C012257)
